Propulsive
KEGG drug group DG01763

[Class]
Gastrointestinal agent

[Members]
Metoclopramide
D00726  Metoclopramide (JP19/INN)  <JP>
D02213  Metoclopramide hydrochloride (JAN)  <JP>
D05008  Metoclopramide hydrochloride (USP)  <US>
Cisapride
D00274  Cisapride (USP/INN)
D02092  Cisapride (JAN)
Domperidone
D01745  Domperidone (JP19/USAN/INN)  <JP>
D07868  Domperidone maleate
D07101  Bromopride (INN)
Alizapride
D07102  Alizapride (INN)
D07563  Alizapride hydrochloride
Clebopride
D03534  Clebopride (USAN)
D01742  Clebopride malate (JP19)
Itopride
D08094  Itopride (INN)
D02729  Itopride hydrochloride (JAN)  <JP>
Cinitapride
D07700  Cinitapride (INN)
D07701  Cinitapride tartrate
Mosapride
D01994  Mosapride citrate hydrate (JP19)  <JP>
D08236  Mosapride (INN)
Naronapride
D09933  Naronapride (USAN/INN)
D09934  Naronapride dihydrochloride (USAN)
D03662  Dazopride fumarate (USAN)
D05348  Pancopride (USAN/INN)
D06353  Zacopride hydrochloride (USAN)
D06396  Renzapride (INN)
D12157  Felcisetrag (USAN/INN)

[Comment]
ATC code: A03FA
